NarP regulon
Erwinia carotovora subsp. atroseptica SCRI1043, RegPrecise 3

Biological process: Nitrate and nitrite respiration
Effector: Nitrate; Nitrite
Regulator family: LuxR
Regulator locus tag: ECA1901
Regulog: NarP - Enterobacteriales
Regulator type: Transcription factor
Regulation mode: activator (repressor)
Size: 45 genes in 13 operons
Method: comparative genomics reconstruction; positions are relative to the first gene's start codon

Regulated operons:
Operon narQ-narP
  Site: TCACCCTTTAGAGGTA at -257 (score 4.3)
  narQ (ECA1900): Nitrate/nitrite sensor kinase NarQ (EC 2.7.3.-)
  narP (ECA1901): Nitrate/nitrite response regulator protein NarP, LuxR family
Operon ccmA-ccmB-ccmC-ccmD-ccmE-ccmF-ccmG-ccmH-ccmH
  Site: TAACCCTTTAGGGTTA at -86 (score 4.6)
  ccmA (ECA1882): ABC transporter involved in cytochrome c biogenesis, ATPase component CcmA
  ccmB (ECA1883): ABC transporter involved in cytochrome c biogenesis, CcmB subunit
  ccmC (ECA1884): Cytochrome c-type biogenesis protein CcmC, putative heme lyase for CcmE
  ccmD (ECA1885): Cytochrome c-type biogenesis protein CcmD, interacts with CcmCE
  ccmE (ECA1886): Cytochrome c-type biogenesis protein CcmE, heme chaperone
  ccmF (ECA1887): Cytochrome c heme lyase, subunit CcmF
  ccmG (ECA1888): Cytochrome c-type biogenesis protein CcmG/DsbE, thiol:disulfide oxidoreductase
  ccmH (ECA1889): Cytochrome c heme lyase, subunit CcmH
  ccmH (ECA1890): Cytochrome c heme lyase, subunit CcmH
Operon napF-napD-napA-napG-napH-napB-napC
  Site: TACCTCTAAAGGGTGA at -111 (score 4.4)
  napF (ECA1898): Periplasmic nitrate reductase, ferredoxin-type protein NapF
  napD (ECA1897): Periplasmic nitrate reductase component NapD
  napA (ECA1896): Periplasmic nitrate reductase precursor (EC 1.7.99.4)
  napG (ECA1895): Periplasmic nitrate reductase, ferredoxin-type protein NapG
  napH (ECA1894): Periplasmic nitrate reductase, polyferredoxin NapH
  napB (ECA1893): Nitrate reductase cytochrome c550-type subunit
  napC (ECA1892): Cytochrome c-type protein NapC
Operon narX-narL
  Sites: CACTCCTTAATGAGTA at -217 (score 4.2); TACTCACTAGTGGGTA at -106 (score 4.7)
  narX (ECA2029): Nitrate/nitrite sensor protein NarX (EC 2.7.3.-)
  narL (ECA2028): Nitrate/nitrite response regulator protein NarL, LuxR family
Operon adhE
  Site: CACCCACAAATAGGTA at -289 (score 4)
  adhE (ECA2326): Alcohol dehydrogenase (EC 1.1.1.1); Acetaldehyde dehydrogenase (EC 1.2.1.10)
Operon ompW
  Site: TACCTACTTAGGGGTA at -56 (score 4.9)
  ompW (ECA2303): Outer membrane protein W precursor
Operon fdnG-fdnH-fdnI
  Site: TACCCCTTTGTAGGTG at -122 (score 4.3)
  fdnG (ECA1408): Formate dehydrogenase N, alpha subunit (EC 1.2.1.2)
  fdnH (ECA1407): Formate dehydrogenase N, beta subunit (EC 1.2.1.2)
  fdnI (ECA1406): Formate dehydrogenase N, gamma subunit (EC 1.2.1.2)
Operon dnrN
  Site: TACCTCGTAAGCGGTA at -81 (score 4.8)
  dnrN (ECA3606): Nitric oxide-dependent regulator DnrN
Operon atpI-atpB-atpE-atpF-atpH-atpA-atpG-atpD-atpC
  Site: TACCTCTGAAAAGGTA at -33 (score 4.3)
  atpI (ECA4519): ATP synthase maturation
  atpB (ECA4518): ATP synthase, F0 complex, A chain (EC 3.6.3.14)
  atpE (ECA4517): ATP synthase, F0 complex, C chain (EC 3.6.3.14)
  atpF (ECA4516): ATP synthase, F0 complex, B chain (EC 3.6.3.14)
  atpH (ECA4515): ATP synthase, F1 complex, delta chain (EC 3.6.3.14)
  atpA (ECA4514): ATP synthase, F1 complex, alpha chain (EC 3.6.3.14)
  atpG (ECA4513): ATP synthase, F1 complex, gamma chain (EC 3.6.3.14)
  atpD (ECA4512): ATP synthase, F1 complex, beta chain (EC 3.6.3.14)
  atpC (ECA4511): ATP synthase, F1 complex, epsilon chain (EC 3.6.3.14)
Operon narG-narH-narJ-narI
  Site: TAATTCTTTAGTGGTA at -194 (score 4.3)
  narG (ECA2031): Respiratory nitrate reductase, alpha chain (EC 1.7.99.4)
  narH (ECA2032): Respiratory nitrate reductase, beta chain (EC 1.7.99.4)
  narJ (ECA2033): Respiratory nitrate reductase, delta chain (EC 1.7.99.4)
  narI (ECA2034): Respiratory nitrate reductase, gamma chain (EC 1.7.99.4)
Operon narK
  Sites: TACCCACTAGTGAGTA at -246 (score 4.8); TACTCATTAAGGAGTG at -135 (score 4.3)
  narK (ECA2030): Nitrate/nitrite antiporter
Operon nirB-nirD-cysG
  Site: TACCCACAAAGAAGTA at -100 (score 4.8)
  nirB (ECA4079): Nitrite reductase large subunit (EC 1.7.1.4)
  nirD (ECA4080): Nitrite reductase small subunit (EC 1.7.1.4)
  cysG (ECA4081): Siroheme synthase / Precorrin-2 oxidase (EC 1.3.1.76) / Sirohydrochlorin ferrochelatase (EC 4.99.1.4) / Uroporphyrinogen-III methyltransferase (EC 2.1.1.107)
Operon yeaR-yoaG
  Site: TAACCACAATTGAGTA at -170 (score 4.2)
  yeaR (ECA1474): Conserved hypothetical protein
  yoaG (ECA1472): Conserved hypothetical protein
